Organism: Neogale vison
Source: CORUM 5.0

Subunits:
- TGFBR1
- TGFBR2

Complex: TGFbetaRII-TGFbetaRI complex